ModelSEED biochemistry: compounds

Goodpasture-antigen-binding-protein (cpd27192): synonyms Goodpasture antigen-binding protein; MetaCyc Goodpasture-antigen-binding-protein; reaction: ATP + Goodpasture-antigen-binding-protein <=> ADP + Goodpasture-antigen-binding-protein-P (rxn17696)
Goodpasture-antigen-binding-protein-P (cpd27193): synonyms Goodpasture antigen-binding phosphoprotein; MetaCyc Goodpasture-antigen-binding-protein-P; reaction: ATP + Goodpasture-antigen-binding-protein <=> ADP + Goodpasture-antigen-binding-protein-P (rxn17696)
Guaiacols (cpd27195): formula C7H4O2R4, charge 0; SMILES *c1c(*)c(*)c(OC)c(O)c1*; synonyms a catechol monomethyl ether; an O-methoxyphenol; MetaCyc Guaiacols; reaction: S-Adenosyl-L-methionine + Catechols <=> S-Adenosyl-homocysteine + H+ + Guaiacols (rxn19265)
Guanine15-in-tRNA-with-GUN-anticodon (cpd27197): formula C10H11N5O11P2R2, charge -2; SMILES *OP(=O)([O-])OC[C@H]1O[C@@H](n2cnc3c(=O)[nH]c(N)nc32)[C@H](O)[C@@H]1OP(=O)([O-])O*; synonyms a guanine15 in archaeal tRNA; guanine at position 15 of an archaeal tRNA; MetaCyc Guanine15-in-tRNA-with-GUN-anticodon; reaction: 7-Cyano-7-deazaguanine + Guanine15-in-tRNA-with-GUN-anticodon <=> Guanine + tRNA-PreQ0 (rxn22465)
Guanine2535-in-23S-rRNA (cpd27198): formula C10H11N5O11P2R2, charge -2; SMILES *OP(=O)([O-])OC[C@H]1O[C@@H](n2cnc3c(=O)[nH]c(N)nc32)[C@H](O)[C@@H]1OP(=O)([O-])O*; synonyms a guanine2535 in 23S rRNA; MetaCyc Guanine2535-in-23S-rRNA; reaction: S-Adenosyl-L-methionine + Guanine2535-in-23S-rRNA <=> S-Adenosyl-homocysteine + H+ + N1-methylguanine2535-in-23S-rRNA (rxn22635)
Guanine37-in-tRNA (cpd27202): formula C10H11N5O11P2R2, charge -2; SMILES *OP(=O)([O-])OC[C@H]1O[C@@H](n2cnc3c(=O)[nH]c(N)nc32)[C@H](O)[C@@H]1OP(=O)([O-])O*; synonyms a guanine37 in tRNA; MetaCyc Guanine37-in-tRNA; reaction: S-Adenosyl-L-methionine + Guanine37-in-tRNA <=> S-Adenosyl-homocysteine + H+ + tRNA-Containing-N1-Methylguanine-37 (rxn22921)
Guanine46-in-tRNA (cpd27203): formula C10H11N5O11P2R2, charge -2; SMILES *OP(=O)([O-])OC[C@H]1O[C@@H](n2cnc3c(=O)[nH]c(N)nc32)[C@H](O)[C@@H]1OP(=O)([O-])O*; synonyms a guanine46 in tRNA; MetaCyc Guanine46-in-tRNA; reaction: S-Adenosyl-L-methionine + Guanine46-in-tRNA <=> S-Adenosyl-homocysteine + tRNA-Containing-N7-Methylguanine-46 (rxn27389)
Guanine6-in-tRNA (cpd27204): formula C10H11N5O11P2R2, charge -2; SMILES *OP(=O)([O-])OC[C@H]1O[C@@H](n2cnc3c(=O)[nH]c(N)nc32)[C@H](O)[C@@H]1OP(=O)([O-])O*; synonyms a guanine6 in tRNA; MetaCyc Guanine6-in-tRNA; reaction: S-Adenosyl-L-methionine + Guanine6-in-tRNA <=> S-Adenosyl-homocysteine + H+ + tRNA-Containing-N2-Methylguanine-6 (rxn23462)
Guanine9-in-tRNA (cpd27205): formula C10H11N5O11P2R2, charge -2; SMILES *OP(=O)([O-])OC[C@H]1O[C@@H](n2cnc3c(=O)[nH]c(N)nc32)[C@H](O)[C@@H]1OP(=O)([O-])O*; synonyms a guanine9 in tRNA; MetaCyc Guanine9-in-tRNA; reaction: S-Adenosyl-L-methionine + Guanine9-in-tRNA <=> S-Adenosyl-homocysteine + H+ + tRNA-Containing-N1-Methylguanine-9 (rxn22922)
H-M-glutaryl-CoA-reductase-phosphates (cpd27206): synonyms a hydroxymethylglutaryl-CoA reductase (NADPH) phosphate; MetaCyc H-M-glutaryl-CoA-reductase-phosphates; reaction: H2O + H-M-glutaryl-CoA-reductase-phosphates <=> Phosphate + H-M-glutaryl-CoA-reductases (rxn17851)
H-M-glutaryl-CoA-reductases (cpd27207): synonyms a hydroxymethylglutaryl-CoA reductase (NADPH); MetaCyc H-M-glutaryl-CoA-reductases; reaction: H2O + H-M-glutaryl-CoA-reductase-phosphates <=> Phosphate + H-M-glutaryl-CoA-reductases (rxn17851)
Haematoporphyrin (cpd27208): formula C34H36N4O6, charge -2, mass 598.0; SMILES CC1=C(CCC(=O)[O-])c2cc3nc(cc4[nH]c(cc5[nH]c(cc1n2)c(C)c5C(C)O)c(C)c4C(C)O)C(C)=C3CCC(=O)[O-]; InChIKey KFKRXESVMDBTNQ-AMPAVEGJSA-L; synonyms Hematoporphyrin I; Photodyn; haematoporphyrin IX; hematoporphyrin IX; MetaCyc HAEMATOPORPHYRIN-IX
heparitin (cpd27212): MetaCyc HEPARITIN
heptosyl-Kdo2-lipid IVA (cpd27213): formula C91H160N2O43P2, charge -6, mass 2036.0; SMILES CCCCCCCCCCC[C@@H](O)CC(=O)N[C@H]1[C@H](OC[C@H]2O[C@H](OP(=O)([O-])[O-])[C@H](NC(=O)C[C@H](O)CCCCCCCCCCC)[C@@H](OC(=O)C[C@H](O)CCCCCCCCCCC)[C@@H]2O)O[C@H](CO[C@]2(C(=O)[O-])C[C@@H](O[C@]3(C(=O)[O-])C[C@@H](O)[C@@H](O)[C@@H]([C@H](O)CO)O3)[C@@H](O[C@H]3O[C@H]([C@@H](O)CO)[C@@H](O)[C@H](O)[C@@H]3O)[C@@H]([C@H](O)CO)O2)[C@@H](OP(=O)([O-])[O-])[C@@H]1OC(=O)C[C@H](O)CCCCCCCCCCC; InChIKey MLJZTFUCNAYCPC-UWNYOEEBSA-H; synonyms Rd2-LPS; MetaCyc HEPTOSYL-KDO2-LIPID-IVA; reaction: kdo2-lipid iva + ADP-L-glycero-D-manno-heptose <=> ADP + H+ + heptosyl-Kdo2-lipid IVA (rxn26092)
heptosyl2-KDO2-lipid IVA (cpd27214): MetaCyc HEPTOSYL2-KDO2-LIPID-IVA
herbicide 14A (cpd27215): formula C7H9N2O7P2, charge -3, mass 297.0; SMILES Cc1cccnc1NC([O-])(P(=O)([O-])O)P(=O)([O-])O; InChIKey SAYXABNZNCLKPF-UHFFFAOYSA-L; MetaCyc HERBICIDE-14A
HMG-CoA-reductase-NADPH-kinases (cpd27219): synonyms [hydroxymethylglutaryl-CoA reductase (NADPH)] kinase; MetaCyc HMG-CoA-reductase-NADPH-kinases; reaction: ATP + Dep-HMG-CoA-reductase-NADPH-kinases <=> ADP + HMG-CoA-reductase-NADPH-kinases (rxn19464)
hydroxyl-group (cpd27222): formula HO, charge 0, mass 17.007; synonyms a hydroxyl group; MetaCyc HYDROXYL-GROUP
HYDROXYMETHYLCEPH-3-EM-4-CARBOXYLATE (cpd27224): formula C9H7N2O5R2S, charge -1; SMILES *C(=O)N[C@]1(*)C(=O)N2C(C(=O)[O-])=C(CO)CSC21; synonyms a 3-hydroxymethyl ceph-3-em-4-carboxylate; MetaCyc HYDROXYMETHYLCEPH-3-EM-4-CARBOXYLATE; reaction: Carbamoylphosphate + HYDROXYMETHYLCEPH-3-EM-4-CARBOXYLATE <=> Phosphate + 3-CARBAMOYLOXYMETHYLCEPHEM (rxn17442)
3-hydroxypyridine 1-oxide (cpd27225): formula C5H4NO2, charge -1, mass 111.0; SMILES [O-]c1ccc[n+]([O-])c1; InChIKey YMEZKRMAPQIBQH-UHFFFAOYSA-M; synonyms 3-hydroxypyridine-N-oxide; 3-pyridinol N-oxide; 3-pyridinol-1-oxide; hydroxypyridine N-oxide; MetaCyc HYDROXYPYRIDINE-N-OXIDE
Hederagenin-Monoglucosides (cpd27229): formula C6H11O6R, charge 0; SMILES *OC1O[C@H](CO)[C@@H](O)[C@H](O)[C@H]1O; synonyms a hederagenin monoglucoside; MetaCyc Hederagenin-Monoglucosides; reaction: (3-beta,4-alpha)-3,23-Dihydroxyolean-12-en-28-oic acid + UDP-GLUCOSE <=> UDP + Hederagenin-Monoglucosides (rxn25319)
Heparan-Glc-N-3-6-trisulfate (cpd27231): formula C62H87NO76R3S7, charge -7; SMILES *[NH2+][C@@H](CO[C@@H]1OC[C@@H](O[C@@H]2O[C@H](CO)[C@H](O)[C@H](O[C@@H]3O[C@H](CO)[C@H](O)[C@H](O[C@@H]4O[C@H](C(=O)[O-])[C@@H](O[C@H]5O[C@H](COS(=O)(=O)[O-])[C@@H](O[C@H]6O[C@@H](C(=O)O)[C@@H](O[C@H]7O[C@H](COS(=O)(=O)[O-])[C@@H](O[C@H]8O[C@H](C(=O)O)[C@@H](O[C@H]9O[C@H](COS(=O)(=O)[O-])[C@@H](O[C@H]%10O[C@@H](C(=O)O)[C@@H](O*)[C@H](O)[C@H]%10O)[C@H](OS(=O)(=O)[O-])[C@H]9OS(=O)(=O)[O-])[C@H](O)[C@H]8O)[C@H](O)[C@H]7OS(=O)(=O)[O-])[C@H](O)[C@H]6O)[C@H](O)[C@H]5OS(=O)(=O)[O-])[C@H](O)[C@H]4O)[C@H]3O)[C@H]2O)[C@H](O)[C@H]1O)C(*)=O; synonyms a [heparan sulfate] containing 2-N,3,6-O-trisulfo-alpha-D-glucosamine; a [heparan sulfate] containing alpha-D-N-sulfoglucosamine 3,6-O-bissulfate; a heparin containing 3-O,6-O-disulfated, N-sulfated glucosamine; MetaCyc Heparan-Glc-N-3-6-trisulfate; reaction: 3-phosphoadenylylsulfate + Heparan-GlcN-6-N-bisulfate <=> Adenosine 3-5-bisphosphate + Heparan-Glc-N-3-6-trisulfate (rxn21951)
Heparan-NAc-Glc-6S (cpd27234): formula C8H12NO9R2S, charge -1; SMILES *O[C@H]1O[C@H](COS(=O)(=O)[O-])[C@@H](O*)[C@H](O)[C@H]1NC(C)=O; synonyms [heparan sulfate]-alpha-N-acetyl-D-glucosamine 6-O-sulfate; a heparin N-acetyl-glucosamine 6-O-sulfate; MetaCyc Heparan-NAc-Glc-6S; reaction: H2O + Heparan-NAc-Glc-6S <=> Sulfate + H+ + Heparan-NAc-Glc (rxn17883)
Heparan-sulfate-3-N-disulfate (cpd27237): formula C62H87NO67R3S4, charge -7; SMILES *[NH2+][C@@H](CO[C@@H]1OC[C@@H](O[C@@H]2O[C@H](CO)[C@H](O)[C@H](O[C@@H]3O[C@H](CO)[C@H](O)[C@H](O[C@@H]4O[C@H](C(=O)[O-])[C@@H](O[C@H]5O[C@H](CO)[C@@H](O[C@H]6O[C@@H](C(=O)[O-])[C@@H](O[C@H]7O[C@H](CO)[C@@H](O[C@H]8O[C@H](C(=O)[O-])[C@@H](O[C@H]9O[C@H](CO)[C@@H](O[C@H]%10O[C@@H](C(=O)[O-])[C@@H](O*)[C@H](O)[C@H]%10O)[C@H](OS(=O)(=O)[O-])[C@H]9OS(=O)(=O)[O-])[C@H](O)[C@H]8O)[C@H](O)[C@H]7OS(=O)(=O)[O-])[C@H](O)[C@H]6O)[C@H](O)[C@H]5OS(=O)(=O)[O-])[C@H](O)[C@H]4O)[C@H]3O)[C@H]2O)[C@H](O)[C@H]1O)C(*)=O; synonyms a [heparan sulfate] containing 2-N,3-O-disulfo-alpha-D-glucosamine; a [heparan sulfate] containing alpha-D-N-sulfoglucosamine 3-O-sulfate; a heparin containing 3-O-sulfated, N-sulfated glucosamine; MetaCyc Heparan-sulfate-3-N-disulfate; reaction: 3-phosphoadenylylsulfate + Heparan-sulfate-D-GlcNS <=> Adenosine 3-5-bisphosphate + H+ + Heparan-sulfate-3-N-disulfate (rxn17734)
Heparan-sulfate-D-glucosaminides (cpd27239): formula C6H13NO5R, charge 1; SMILES *O[C@H]1O[C@H](CO)[C@@H](O)[C@H](O)[C@H]1[NH3+]; synonyms alpha-D-glucosaminide-[heparan sulfate]; MetaCyc Heparan-sulfate-D-glucosaminides; reaction: Acetyl-CoA + Heparan-sulfate-D-glucosaminides <=> CoA + H+ + Heparan-NAc-glucosaminide (rxn17483)
Heparin-sulfo-NGlc (cpd27244): formula C6H10NO8R2S, charge -1; SMILES *O[C@H]1O[C@H](CO)[C@@H](O*)[C@H](O)[C@H]1NS(=O)(=O)[O-]; synonyms [heparin]-alpha-N-sulfo-D-glucosamine; a heparin N-sulfoglucosamine; MetaCyc Heparin-sulfo-NGlc; reaction: H2O + Heparin-sulfo-NGlc-3S <=> Sulfate + H+ + Heparin-sulfo-NGlc (rxn17884)
Heparin-sulfo-NGlc-3S (cpd27245): formula C6H9NO11R2S2, charge -2; SMILES *O[C@H]1O[C@H](CO)[C@@H](O*)[C@H](OS(=O)(=O)[O-])[C@H]1NS(=O)(=O)[O-]; synonyms [heparin]-alpha-N-sulfo-D-glucosamine 3-O-sulfate; a heparin N-sulfoglucosamine 3-O-sulfate; MetaCyc Heparin-sulfo-NGlc-3S; reaction: H2O + Heparin-sulfo-NGlc-3S <=> Sulfate + H+ + Heparin-sulfo-NGlc (rxn17884)
His-tRNA-2-O-MeAdenosine4 (cpd27250): formula C11H13N5O10P2R2, charge -2; SMILES *OP(=O)([O-])OC[C@H]1O[C@@H](n2cnc3c(N)ncnc32)[C@H](OC)[C@@H]1OP(=O)([O-])O*; synonyms a 2'-O-methyladenosine4 in tRNAHis; MetaCyc His-tRNA-2-O-MeAdenosine4; reaction: S-Adenosyl-L-methionine + His-tRNA-Adenosine4 <=> S-Adenosyl-homocysteine + H+ + His-tRNA-2-O-MeAdenosine4 (rxn22939)
His-tRNA-Adenosine4 (cpd27251): formula C10H11N5O10P2R2, charge -2; SMILES *OP(=O)([O-])OC[C@H]1O[C@@H](n2cnc3c(N)ncnc32)[C@H](O)[C@@H]1OP(=O)([O-])O*; synonyms an adenosine4 in tRNAHis; MetaCyc His-tRNA-Adenosine4; reaction: S-Adenosyl-L-methionine + His-tRNA-Adenosine4 <=> S-Adenosyl-homocysteine + H+ + His-tRNA-2-O-MeAdenosine4 (rxn22939)
Histone-L-arginines (cpd27252): formula C6H14N4OR2, charge 2; SMILES *[NH2+][C@@H](CCC[NH+]=C(N)N)C(*)=O; synonyms [histone]-L-arginine; MetaCyc Histone-L-arginines; reaction: S-Adenosyl-L-methionine + Histone-L-arginines <=> S-Adenosyl-homocysteine + H+ + Histone-N-o-methyl-arginines (rxn17408)
Histone-N-o-methyl-arginines (cpd27253): formula C7H16N4OR2, charge 2; SMILES *[NH2+][C@@H](CCC[NH+]=C(N)NC)C(*)=O; synonyms [histone]-Nomega-methyl-arginine; MetaCyc Histone-N-o-methyl-arginines; reaction: S-Adenosyl-L-methionine + Histone-L-arginines <=> S-Adenosyl-homocysteine + H+ + Histone-N-o-methyl-arginines (rxn17408)
Histones (cpd27254): MetaCyc Histones; reaction: Acetyl-CoA + Histones <=> CoA + Acetylated-histones (rxn19897)
Holo-CO-dehydrogenases (cpd27258): synonyms a holo-[carbon monoxide dehydrogenase]; MetaCyc Holo-CO-dehydrogenases; reaction: Ni2+ + CARBON-MONOXIDE-DEHYDROGENASE-APO-FORM <=> Holo-CO-dehydrogenases (rxn22749)
Hormones (cpd27260): synonyms a hormone; MetaCyc Hormones; reaction: H2O + prohormone <=> Hormones (rxn18133)
imidazole propionate (cpd27270): formula C6H8N2O2, charge 0, mass 140.0; SMILES O=C([O-])CCn1cc[nH+]c1; InChIKey VSFNAZLYGOOSEY-UHFFFAOYSA-N; synonyms 3-(1H-imidazol-1-yl)propanoate; MetaCyc IMIDAZOLE-PROPIONATE
imino-group (cpd27271): formula CH2N, charge 0, mass 28.033; synonyms an imino group; MetaCyc IMINO-GROUP
INDOLE-3-ACETYL-POLYPEPTIDE (cpd27281): synonyms an indole-3-acetyl-polypeptide; MetaCyc INDOLE-3-ACETYL-POLYPEPTIDE; reaction: Indoleacetate + POLYPEPTIDE <=> INDOLE-3-ACETYL-POLYPEPTIDE (rxn23819)